IL3RA (interleukin 3 receptor, alpha (low affinity))
Signalling relations curated in SPIKE. Organism: Homo sapiens.

- Member of: IL3R-CSF2RB (complex); Cytokine receptors (family)
- Upstream: ZBTB16 activates (+) IL3RA by transcription regulation [Doulatov 2009, PMID 19723763]
- Downstream: IL3RA activates (+) JAK2 by physical interaction [Murray 2007, PMID 17312100]
- Interacts with: NCK1 [PMID 17474147]; PLCG1 [PMID 17474147]; CSF2RB [PMID 8649415]; JAK1 [PMID 15988755]; JAK2 [PMID 15988755]; SLK [PMID 17474147]; IL3 [PMID 8649415]; GRB2 [PMID 17474147]; FYN [PMID 17474147]